Drug metabolism - cytochrome P450

ModelSEED model template for human. Each reaction is followed by the functional roles that bring it into a model.

UDPglucuronate + Codeine <=> UDP + H+ + Codeine-6-glucuronide (rxn11789; conditional)
UDPglucuronate + Morphine <=> UDP + H+ + Morphine-3-glucuronide (rxn11790; conditional)
UDPglucuronate + Morphine <=> UDP + H+ + Morphine-6-glucuronide (rxn11791; conditional)
NADPH + O2 + Tamoxifen <=> H2O + NADP + Tamoxifen N-oxide (rxn11794; conditional)
NADPH + O2 + H+ + Tamoxifen <=> H2O + NADP + Hydroxytamoxifen (rxn11795; conditional)
  requires: unspecific monooxygenase (EC 1.14.14.1)
NADPH + O2 + H+ + N-Desmethyltamoxifen <=> H2O + NADP + Endoxifen (rxn11798; conditional)
  requires: unspecific monooxygenase (EC 1.14.14.1)
NADPH + O2 + H+ + Tamoxifen <=> H2O + NADP + alpha-Hydroxytamoxifen (rxn11799; conditional)
  requires: unspecific monooxygenase (EC 1.14.14.1)
NADPH + O2 + H+ + N-Desmethyltamoxifen <=> H2O + NADP + alpha-Hydroxy-N-desmethyltamoxifen (rxn11802; conditional)
  requires: unspecific monooxygenase (EC 1.14.14.1)
NADPH + O2 + H+ + Cyclophosphamide anhydrous <=> H2O + NADP + 4-Hydroxycyclophosphamide (rxn11803; conditional)
  requires: unspecific monooxygenase (EC 1.14.14.1)
4-Hydroxycyclophosphamide <=> Aldophosphamide (rxn11806; gapfilling)
Aldophosphamide <=> H+ + Propenal + Phosphamide mustard (rxn11807; gapfilling)
NADPH + O2 + H+ + Ifosfamide <=> H2O + NADP + 4-Hydroxyifosfamide (rxn11813; conditional)
  requires: unspecific monooxygenase (EC 1.14.14.1)
4-Hydroxyifosfamide <=> Aldoifosfamide (rxn11816; gapfilling)
Aldoifosfamide <=> H+ + Propenal + Isophosphamide mustard (rxn11817; gapfilling)
NADPH + O2 + H+ + Lidocaine <=> H2O + NADP + 3-Hydroxylidocaine (rxn11822; conditional)
  requires: unspecific monooxygenase (EC 1.14.14.1)
H2O + Lidocaine <=> H+ + 2,6-DMA + N,N-Diethylglycine (rxn11828; conditional)
H2O + Monoethylglycinexylidide <=> H+ + 2,6-DMA + N-Ethylglycine (rxn12033; conditional)
NADPH + O2 + H+ + Felbamate <=> H2O + NADP + p-Hydroxyfelbamate (rxn11831; conditional)
  requires: unspecific monooxygenase (EC 1.14.14.1)
NADPH + O2 + H+ + Felbamate <=> H2O + NADP + 2-Hydroxyfelbamate (rxn11832; conditional)
  requires: unspecific monooxygenase (EC 1.14.14.1)
3-Carbamoyl-2-phenylpropionaldehyde <=> 4-Hydroxy-5-phenyltetrahydro-1,3-oxazin-2-one (rxn11837; gapfilling)
H2O + NAD + 3-Carbamoyl-2-phenylpropionaldehyde <=> NADH + 2 H+ + 3-Carbamoyl-2-phenylpropionic acid (rxn11835; conditional)
H2O + 5-Phenyl-1,3-oxazinane-2,4-dione <=> H+ + 3-Carbamoyl-2-phenylpropionic acid (rxn12037; gapfilling)
NAD + 4-Hydroxy-5-phenyltetrahydro-1,3-oxazin-2-one <=> NADH + H+ + 5-Phenyl-1,3-oxazinane-2,4-dione (rxn11838; conditional)
  requires: alcohol dehydrogenase (EC 1.1.1.1)
NADPH + O2 + H+ + Carbamazepine <=> H2O + NADP + Carbamazepine epoxide (rxn11840; conditional)
  requires: unspecific monooxygenase (EC 1.14.14.1)
NADPH + O2 + H+ + Carbamazepine <=> H2O + NADP + 3-Hydroxycarbamazepine (rxn11841; conditional)
  requires: unspecific monooxygenase (EC 1.14.14.1)
H2O + Carbamazepine epoxide <=> Dihydroxycarbazepine (rxn11842; conditional)
NADPH + O2 + H+ + Valproic acid <=> H2O + NADP + 4-OH-VPA (rxn11852; conditional)
  requires: unspecific monooxygenase (EC 1.14.14.1)
NADPH + O2 + H+ + Valproic acid <=> H2O + NADP + 5-OH-VPA (rxn11853; conditional)
  requires: unspecific monooxygenase (EC 1.14.14.1)
NADPH + O2 + H+ + Valproic acid <=> H2O + NADP + 3-OH-VPA (rxn11854; conditional)
  requires: unspecific monooxygenase (EC 1.14.14.1)
H2O + O2 + Didemethylcitalopram <=> NH3 + H2O2 + Citalopram aldehyde (rxn11875; conditional)
H2O + O2 + Citalopram aldehyde <=> H2O2 + H+ + Citalopram propionic acid (rxn11876; conditional)
  requires: aldehyde oxidase (EC 1.2.3.1)
H2O + H+ + Felbamate <=> CO2 + NH3 + 2-Phenyl-1,3-propanediol monocarbamate (rxn12035; gapfilling)
NAD + 2-Phenyl-1,3-propanediol monocarbamate <=> NADH + H+ + 3-Carbamoyl-2-phenylpropionaldehyde (rxn11834; conditional)
  requires: alcohol dehydrogenase (EC 1.1.1.1)
H2O + O2 + Citalopram <=> H2O2 + (CH3)2NH + Citalopram aldehyde (rxn12038; conditional)
H2O + O2 + Demethylcitalopram <=> H2O2 + Methanamine + Citalopram aldehyde (rxn12039; conditional)
GSH + Aldophosphamide <=> H2O + 4-Glutathionyl cyclophosphamide (rxn11808; conditional)
NADH + H+ + Aldophosphamide <=> NAD + Alcophosphamide (rxn11809; conditional)
  requires: alcohol dehydrogenase (EC 1.1.1.1)
H2O + NAD + Aldophosphamide <=> NADH + 2 H+ + Carboxyphosphamide (rxn11810; conditional)
H2O + NADP + Aldophosphamide <=> NADPH + 2 H+ + Carboxyphosphamide (rxn11811; conditional)